glutaryl-CoA degradation (PWY-5177)

Organism: Pseudomonas aeruginosa PAO1
Source: PAMDB

Proteins
glutaryl-CoA dehydrogenase (gcdH, PA0447); Acetyl-CoA acetyltransferase (atoB, PA2001)

Metabolites
Hydrogen ion; Water; NADH; NAD+; coenzyme A; Carbon dioxide; acetyl-CoA; crotonyl-CoA; acetoacetyl-CoA; glutaryl-CoA; (E)-glutaconyl-CoA; (S)-3-hydroxybutanoyl-CoA